Flacc1 mouse PMID:33156557
Organism: Mus musculus
Type: Gene Ontology causal activity model
Gene products: Flacc1

Activities:
1. activity of Flacc1 [direct assay: PMID 33156557]
   occurs in: testis [PMID 33156557]